Kinetic measurements of one enzymatic reaction
Arabidopsis thaliana: glycine hydroxymethyltransferase (EC 2.1.2.1), SHM3 (Q94JQ3). Source: One-carbon metabolism in plants: characterization of a plastid serine hydroxymethyltransferase (PMID 20518745).
  - forward direction; rate law Uncompetitive substrate inhibition; recombinant; pH 8.5, 30 °C; concentration(Tetrahydropteroyl tetra-L-glutamate) 3e-07 to 0.00096 M, kcat 4.3 ± 0.2 s^-1, Ki(Tetrahydropteroyl tetra-L-glutamate) 1.57e-05 ± 1.6e-06 M, Km(Tetrahydropteroyl tetra-L-glutamate) 8.3e-07 ± 3e-08 M, kcat/Km(Tetrahydropteroyl tetra-L-glutamate) 5.18e+06 ± 3.1e+05 M^-1 s^-1, concentration(L-Serine) 0.0025 M

Reaction: L-Serine + Tetrahydropteroyl tetra-L-glutamate <-> H2O + Glycine + 5,10-Methylenetetrahydropteroyl tetra-L-glutamate (SABIO-RK)